neosolaniol
Homo sapiens, Comparative Toxicogenomics Database, MeSH C016009

Neosolaniol results in increased activity of protein:
- CASP3 (PMID 19428930)
